MNXR169264: reaction in the MetaNetX namespace

Reaction: reduced [NADPH--hemoprotein reductase] + 6-trans-leukotriene B4 + O2 = oxidized [NADPH--hemoprotein reductase] + 20-hydroxy-6-trans-leukotriene B4 + H2O
Not balanced or not checked.
Compounds:
- reduced [NADPH--hemoprotein reductase] (MNXM1090405; rheaG:11964)
- 6-trans-leukotriene B4 (MNXM1368517; chebi:90723), C20H31O4, charge -1, SMILES CCCCC/C=C\C[C@@H](O)/C=C/C=C/C=C/[C@@H](O)CCCC(=O)[O-]
- O2 (MNXM735438; chebi:15379), O2, charge 0, SMILES O=O
- oxidized [NADPH--hemoprotein reductase] (MNXM1090406; rheaG:11965)
- 20-hydroxy-6-trans-leukotriene B4 (MNXM163161; chebi:90732), C20H31O5, charge -1, SMILES O=C([O-])CCC[C@H](O)/C=C/C=C/C=C/[C@H](O)C/C=C\CCCCCO
- H2O (WATER; mnx:WATER), H2O, charge 0, SMILES [H]O[H]

The same reaction in each source database:
- Rhea 48676: 6-trans-leukotriene B4 + reduced [NADPH--hemoprotein reductase] + O2 = 20-hydroxy-6-trans-leukotriene B4 + oxidized [NADPH--hemoprotein reductase] + H2O + H(+)
